ganS to ganB operon
Bacillus subtilis 168, SubtiWiki

Genes in order:
1. ganS (BSU_34160): galactotriose ABC transporter, binding protein
2. ganP (BSU_34150): galactotriose ABC transporter (permease)
3. ganQ (BSU_34140): galactotriose ABC transporter (permease)
4. ganA (BSU_34130): beta-galactosidase
5. ganB (BSU_34120): endo-1,4-beta-galactosidase

Repressed by: ccpA, ganR
Sigma factor: sigA
